# Quercetin 3-sulfotransferase (AtST3a, UniProt Q9M1V2)

Organism: Arabidopsis thaliana
EC: 2.8.2.25

## Reactions catalysed
Quercetin + Phosphoadenosine phosphosulfate => Quercetin 3'-sulfate + Adenosine 3',5'-diphosphate + Hydrogen Ion

## Function
Quercetin 3-sulfotransferase, located in the cytosol, utilizes 3'-phosphoadenylyl-sulfate (PAPS) to transfer a sulfate group to quercetin which forms quercetin 3-sulfate.